FAM223A (Homo sapiens): relations recorded in Comparative Toxicogenomics Database

FAM223A is affected by Copper [PMID 20971185]; sodium arsenite [PMID 29301061]; valproic acid [PMID 29154799].